EC 1.1.1.2: alcohol dehydrogenase (NADP+) (BRENDA) (part 3 of 10)

Takahashi, N.; Saito, T.; Tomita, K. Purification and properties of an NADPH-linked aldehyde reductase from rat kidney (1983), Biochim. Biophys. Acta, 748, 444-452.
Organisms: Bos taurus, Cavia porcellus, Rattus norvegicus
Protein: bovine [Bos taurus]; guinea pig [Cavia porcellus]; rat [Rattus norvegicus]
Natural substrates and products: ethylacetoacetate + NADPH -> ethyl L-(+)-3-hydroxybutyrate + NADP+ [Rattus norvegicus]; succinic semialdehyde + NADPH + H+ -> 4-hydroxybutyrate + NADP+ [Rattus norvegicus, Bos taurus]
Substrates and products: 4-pyridinecarboxaldehyde + NADPH <=> 4-pyridinemethanol + NADP+ [Rattus norvegicus]; acetaldehyde + NADPH + H+ -> ethanol + NADP+ [Rattus norvegicus]; daunorubicin + NADPH -> ? + NADP+ [Rattus norvegicus]; n-decanal + NADPH + H+ <=> n-decanol + NADP+ [Rattus norvegicus]; n-dodecanal + NADPH + H+ <=> n-dodecanol + NADP+ [Rattus norvegicus]; n-hexadecanal + NADPH + H+ <=> n-hexadecanol + NADP+ [Rattus norvegicus]; n-octadecanal + NADPH + H+ <=> n-octadecanol + NADP+ [Rattus norvegicus]; n-octanal + NADPH + H+ <=> n-octanol + NADP+ [Rattus norvegicus]; n-tetradecanal + NADPH + H+ <=> n-tetradecanol + NADP+ [Rattus norvegicus]; p-nitrobenzaldehyde + NADPH <=> p-nitrobenzylalcohol + NADP+ [Rattus norvegicus, Bos taurus]; propionaldehyde + NADPH <=> propanol + NADP+ [Rattus norvegicus]; succinic semialdehyde + NADPH + H+ <=> 4-hydroxybutyrate + NADP+ [Rattus norvegicus, Bos taurus]
Inhibitors (-): Alrestatin [Rattus norvegicus]
KM: 0.004 mM for n-octadecanal [Rattus norvegicus]; 0.008 mM for n-hexadecanal [Rattus norvegicus]; 0.014 mM for n-tetradecanal [Rattus norvegicus]; 0.019 mM for n-dodecanal (enzyme from brain) [Rattus norvegicus]; 0.02 mM for n-dodecanal (enzyme from liver and kidney) [Rattus norvegicus]; 0.07 mM for n-decanal [Rattus norvegicus]; 0.2 mM for p-nitrobenzaldehyde (enzyme from kidney, brain or liver) [Rattus norvegicus]; 0.77 mM for n-octanal [Rattus norvegicus]; 1.2 mM for 4-Pyridinecarboxaldehyde (enzyme from kidney, brain or liver) [Rattus norvegicus]; 3.3 mM for propionaldehyde [Rattus norvegicus]; 3.8 mM for acetaldehyde [Rattus norvegicus]; 24 mM for ethyl acetoacetate (enzyme from brain or liver) [Rattus norvegicus]; 25 mM for ethyl acetoacetate (enzyme from kidney) [Rattus norvegicus]; 42 mM for D-glucuronate (enzyme from brain) [Rattus norvegicus]; 43 mM for D-glucuronate (enzyme from kidney, or liver) [Rattus norvegicus]
Specific activity: 5.9 µmol/min/mg (liver enzyme) [Rattus norvegicus]; 6 µmol/min/mg (brain enzyme) [Rattus norvegicus]; 11.02 µmol/min/mg [Rattus norvegicus]
Localisation: cytosol [Rattus norvegicus, Bos taurus]
Source tissue: brain [Cavia porcellus, Rattus norvegicus, Bos taurus]; heart [Cavia porcellus, Rattus norvegicus]; heart (muscle) [Bos taurus]; kidney [Cavia porcellus, Rattus norvegicus, Bos taurus]; liver [Cavia porcellus, Rattus norvegicus, Bos taurus]
Subunits: monomer [Bos taurus]; monomer (1 * 37000, SDS-PAGE) [Rattus norvegicus]
Molecular weight: 32000 Da [Bos taurus]; 32000 Da (gel filtration) [Rattus norvegicus]; 37000 Da (1 * 37000, SDS-PAGE) [Rattus norvegicus]
pH optimum: 6 (for reduction of p-pyridinecarboxaldehyde) [Rattus norvegicus]

Hara, A.; Deyashiki, Y.; Nakayama, T.; Sawada, H. Isolation and characterization of multiforms of aldehyde reductase in chicken kidney (1983), Eur. J. Biochem., 133, 207-214.
Organisms: Bos taurus, Gallus sp., Homo sapiens, Rattus norvegicus
Protein: ox [Bos taurus]; chicken [Gallus sp.]; human [Homo sapiens]
Natural substrates and products: ethylacetoacetate + NADPH -> ethyl L-(+)-3-hydroxybutyrate + NADP+ [Rattus norvegicus, Gallus sp.]; lauryl aldehyde + NADPH -> lauryl alcohol + NADP+ (isozyme AR3) [Gallus sp.]
Substrates and products: 1,2-cyclohexanedione + NADPH -> ? + NADP+ [Gallus sp.]; 3-pyridinecarboxaldehyde + NADPH <=> 3-pyridinemethanol + NADP+ [Homo sapiens, Rattus norvegicus]; 3-pyridinecarboxaldehyde + NADPH -> 3-pyridinemethanol + NADP+ [Bos taurus, Gallus sp.]; 4-pyridinecarboxaldehyde + NADPH <=> 4-pyridinemethanol + NADP+ [Rattus norvegicus, Gallus sp.]; 5alpha-dihydrotestosterone + NADPH -> ? + NADP+ [Gallus sp.]; acetoin + NADPH + H+ -> butan-2,3-diol + NADP+ (isozyme AR3) [Gallus sp.]; androstane-3,17-dione + NADPH -> ? + NADP+ [Gallus sp.]; D-galacturonate + NADPH -> ? + NADP+ [Gallus sp.]; D-glucuronate + NADPH -> L-gulonate + NADP+ [Homo sapiens, Rattus norvegicus, Bos taurus, Gallus sp.]; D-glucuronolactone + NADPH -> ? + NADP+ [Rattus norvegicus, Gallus sp.]; D-glyceraldehyde + NADPH + H+ <=> glycerol + NADP+ [Homo sapiens, Rattus norvegicus, Gallus sp.]; D-ribose + NADPH -> ? + NADP+ [Gallus sp.]; D-xylose + NADPH -> ? + NADP+ [Rattus norvegicus, Bos taurus, Gallus sp.]; diacetyl + NADPH -> ? + NADP+ [Gallus sp.]; glycolaldehyde + NADPH <=> ethane-1,2-diol + NADP+ [Gallus sp.]; indol-3-ylacetaldehyde + NADPH <=> indol-3-ethanol + NADP+ [Gallus sp.]; L-glyceraldehyde + NADPH <=> glycerol + NADP+ [Homo sapiens, Rattus norvegicus, Gallus sp.]; L-xylose + NADPH -> ? + NADP+ [Gallus sp.]; m-nitrobenzaldehyde + NADPH <=> m-nitrobenzylalcohol + NADP+ [Homo sapiens, Gallus sp.]; methylglyoxal + NADPH <=> ? + NADP+ [Homo sapiens, Rattus norvegicus, Gallus sp.]; n-butyraldehyde + NADPH <=> n-butanol + NADP+ [Homo sapiens, Gallus sp.]; o-nitrobenzaldehyde + NADPH <=> o-nitrobenzylalcohol + NADP+ [Gallus sp.]; p-carboxybenzaldehyde + NADPH <=> p-carboxybenzyl alcohol + NADP+ [Homo sapiens, Rattus norvegicus, Bos taurus, Gallus sp.]; p-nitrobenzaldehyde + NADPH <=> p-nitrobenzylalcohol + NADP+ [Homo sapiens, Rattus norvegicus, Bos taurus, Gallus sp.]; phenylglyoxal + NADPH <=> ? + NADP+ [Gallus sp.]; pyridine 4-aldehyde + NADH + H+ <=> 4-pyridinemethanol + NAD+ [Gallus sp.]
Metals and ions: Na2SO4 (400 mM, AR2, relative activity 150%) [Gallus sp.]
Activators (+): SO42- [Gallus sp.]
Inhibitors (-): 3,3'-tetramethylenglutaric acid (AR1 and AR3) [Gallus sp.]; 3,3'-tetramethylenglutaric acid [Homo sapiens, Rattus norvegicus]; chlorpromazine [Bos taurus, Rattus norvegicus]; chlorpromazine (isozyme AR3) [Gallus sp.]; indomethacin [Gallus sp.]; p-chloromercuribenzoate [Gallus sp.]; Phenobarbital [Bos taurus, Gallus sp., Homo sapiens, Rattus norvegicus]
KM: 0.002 mM for NADPH (AR2) [Gallus sp.]; 0.003 mM for NADPH (AR1) [Gallus sp.]; 0.003 mM for NADPH (AR3) [Gallus sp.]; 0.052 mM for NADH (AR2) [Gallus sp.]; 0.052 mM for NADH (aldehyde reductase 2, at pH 6.0 and 25°C) [Gallus sp.]; 0.056 mM for p-Carboxybenzaldehyde (AR1) [Gallus sp.]; 0.099 mM for androstane-3,17-dione (AR2) [Gallus sp.]; 0.11 mM for 5alpha-dihydrotestosterone (AR2) [Gallus sp.]; 0.43 mM for D-glyceraldehyde (AR2) [Gallus sp.]; 0.46 mM for 1,2-Cyclohexanedione (AR3) [Gallus sp.]; 0.8 mM for 1,2-Cyclohexanedione (AR2) [Gallus sp.]; 1.1 mM for D-galacturonate (AR1) [Gallus sp.]; 1.2 mM for p-nitrobenzaldehyde (AR1) [Gallus sp.]; 1.6 mM for Phenylglyoxal (AR1) [Gallus sp.]; 2.7 mM for ethylacetoacetate (AR2) [Gallus sp.]; 2.8 mM for methylglyoxal (AR1) [Gallus sp.]; 3 mM for pyridine 3-aldehyde (AR1) [Gallus sp.]; 3.7 mM for Indole-3-acetaldehyde (AR1) [Gallus sp.]; 3.9 mM for m-nitrobenzaldehyde (AR1) [Gallus sp.]; 4 mM for pyridine 4-aldehyde (AR1) [Gallus sp.]; 4 mM for 5alpha-dihydrotestosterone (AR3) [Gallus sp.]; 4.5 mM for D-glucuronate (AR1) [Gallus sp.]; 4.6 mM for o-nitrobenzaldehyde (AR1) [Gallus sp.]; 4.9 mM for L-glyceraldehyde (AR2) [Gallus sp.]; 8.2 mM for D-glyceraldehyde (AR3) [Gallus sp.]; 10.8 mM for diacetyl (AR1, AR3) [Gallus sp.]; 11.1 mM for L-glyceraldehyde (AR3) [Gallus sp.]; 13 mM for androstane-3,17-dione (AR3) [Gallus sp.]; 19.6 mM for D-glucuronolactone (AR2) [Gallus sp.]; 26 mM for ethylacetoacetate (AR3) [Gallus sp.]; 67 mM for D-glucuronolactone (AR1) [Gallus sp.]; 111 mM for ribose (AR2) [Gallus sp.]; 160 mM for xylose (AR2) [Gallus sp.]; 270 mM for D-xylose (AR1) [Gallus sp.]
Specific activity: 5.86 µmol/min/mg (AR2) [Gallus sp.]; 19.7 µmol/min/mg (AR1) [Gallus sp.]; 19.9 µmol/min/mg (AR3) [Gallus sp.]; 20 µmol/min/mg [Rattus norvegicus]; 20 µmol/min/mg (AR1 and AR3) [Gallus sp.]
Localisation: cytosol [Homo sapiens, Rattus norvegicus, Bos taurus, Gallus sp.]
Source tissue: brain [Homo sapiens, Rattus norvegicus, Bos taurus, Gallus sp.]; heart [Homo sapiens, Rattus norvegicus, Bos taurus, Gallus sp.]; kidney [Homo sapiens, Rattus norvegicus, Bos taurus]; liver [Homo sapiens, Rattus norvegicus, Bos taurus]; muscle [Homo sapiens]; muscle (leg muscle) [Gallus sp.]
Subunits: monomer [Homo sapiens, Rattus norvegicus, Bos taurus]; monomer (1 * 39500, AR1, SDS-PAGE) [Gallus sp.]
Molecular weight: 30000 Da [Homo sapiens, Bos taurus]; 30000 Da (Ar1 and AR3, gel filtration) [Gallus sp.]; 32000 Da [Homo sapiens, Rattus norvegicus, Bos taurus]; 32000 Da (AR2, gel filtration) [Gallus sp.]; 39000 Da (AR1and AR3, SDS-PAGE) [Gallus sp.]; 39500 Da (AR2, SDS-PAGE) [Gallus sp.]
pH optimum: 6-6.5 (AR1 and AR3) [Gallus sp.]; 6 [Homo sapiens, Rattus norvegicus]; 6 (AR2, sharp acidic pH) [Gallus sp.]
Thermal stability: 50 °C [Homo sapiens]; 50 °C (AR1 and AR3 loses about 30% activity after 10 min, Ar2 loses more than 60%) [Gallus sp.]
Storage: -20°C can be stored in 20% glycerol/10 mM phosphate buffer, pH 8, 0.5 mg/ml without any loss of activity for 1 month [Gallus sp.]; 4°C purified enzymes are stable for at least 2 days, then gradually loses activity during storage [Gallus sp.]

Magnien, A.; Branlant, G. The kinetics and mechanism of pig-liver aldehyde reductase. Comparative studies with pyridine-3-aldehyde and p-carboxybenzaldehyde (1983), Eur. J. Biochem., 131, 375-381.
Organisms: Sus scrofa
Protein: pig
Natural substrates and products: succinic semialdehyde + NADPH + H+ <=> 4-hydroxybutyrate + NADP+
Substrates and products: 3-pyridinecarboxaldehyde + NADPH <=> 3-pyridinemethanol + NADP+; D-glucuronate + NADPH -> L-gulonate + NADP+; p-carboxybenzaldehyde + NADPH <=> p-carboxybenzyl alcohol + NADP+; p-nitrobenzaldehyde + NADPH <=> p-nitrobenzylalcohol + NADP+; phenylglyoxal + NADPH <=> ? + NADP+
Inhibitors (-): pyridine 3-aldehyde
Source tissue: liver

Das, B.; Srivastava, S.K. Purification and properties of aldose reductase and aldehyde reductase II from human erythrocyte (1985), Arch. Biochem. Biophys., 238, 670-679.
Organisms: Homo sapiens
Protein: human
Natural substrates and products: D-glucuronate + NADPH <=> L-gulonate + NADP+; D-glyceraldehyde + NADPH + H+ <=> glycerol + NADP+; L-glyceraldehyde + NADPH <=> glycerol + NADP+
Substrates and products: 3-pyridinecarboxaldehyde + NADPH <=> 3-pyridinemethanol + NADP+; D-glucuronate + NADPH -> L-gulonate + NADP+; glyceraldehyde + NADPH + H+ <=> glycerol + NADP+; enzyme is virtually inactive for aldo-sugars; propionaldehyde + NADPH <=> propanol + NADP+
Cofactors: NADPH (aldehyde reductase II utilizes only NADPH as cofactor)
Inhibitors (-): (NH4)2SO4; 3,3'-tetramethylenglutaric acid; Alrestatin; Li2SO4 (0.4 mM completely inhibits aldehyde reductase II); N-ethylmaleimide; p-hydroxymercuribenzoate; quercetrin; sodium phenobarbital; sorbinil
KM: 0.019 mM for NADPH (aldehyde reductase II); 0.29 mM for 3-Pyridinecarboxaldehyde (aldehyde reductase II); 2.5 mM for glucuronate (aldehyde reductase II); 7.59 mM for glyceraldehyde (aldehyde reductase II); 14.54 mM for propionaldehyde (aldehyde reductase II)
Source tissue: brain; erythrocyte; liver; placenta
Subunits: monomer (1 * 32500, SDS-PAGE)
Molecular weight: 32500 Da (gel filtration, Sephadex G-100)
pH optimum: 7 (aldehyde reductase II)
Temperature optimum: 35 °C (aldehyde reductase II)
Thermal stability: 50 °C (completely inactivated between 5 min)
Purification: aldehyde reductase II
Names used: L-hexonate dehydrogenase

Das, B.; Srivastava, S.K. Purification and properties of aldehyde reductases from human placenta (1985), Biochim. Biophys. Acta, 840, 324-333.
Organisms: Cavia porcellus, Homo sapiens
Protein: guinea pig [Cavia porcellus]; human [Homo sapiens]
Natural substrates and products: D-glucuronate + NADPH <=> L-gulonate + NADP+ [Cavia porcellus, Homo sapiens]; D-glyceraldehyde + NADPH + H+ <=> glycerol + NADP+ [Cavia porcellus, Homo sapiens]; L-glyceraldehyde + NADPH <=> glycerol + NADP+ [Cavia porcellus, Homo sapiens]
Substrates and products: 3-pyridinecarboxaldehyde + NADPH <=> 3-pyridinemethanol + NADP+ [Cavia porcellus, Homo sapiens]; D-glucose + NADPH -> ? + NADP+ (placenta aldehyde reductase I) [Homo sapiens]; D-glucuronate + NADPH -> L-gulonate + NADP+ [Cavia porcellus]; D-glucuronate + NADPH -> L-gulonate + NADP+ (aldehyde reductase II) [Homo sapiens]; glyceraldehyde + NADPH + H+ <=> glycerol + NADP+ [Homo sapiens]; propionaldehyde + NADPH <=> propanol + NADP+ [Homo sapiens]
Cofactors: NADH (aldehyde reductase I) [Homo sapiens]; NADPH (aldehyde reductase II utilizes only NADPH as cofactor) [Homo sapiens]
Inhibitors (-): Li2SO4 (both aldehyde reductase I and II are susceptible to inhibition) [Homo sapiens]; NaCl (aldehyde reductase I and II) [Homo sapiens]; sorbinil [Homo sapiens]
KM: 0.02 mM for 3-Pyridinecarboxaldehyde (AR I) [Homo sapiens]; 0.02 mM for NADPH (AR II) [Homo sapiens]; 0.05 mM for NADPH (AR I) [Homo sapiens]; 0.07 mM for glyceraldehyde (AR I) [Homo sapiens]; 0.07 mM for glyceraldehyde (aldehyde reductase I, at pH 7.3 and 37°C) [Homo sapiens]; 0.21 mM for propionaldehyde (AR I) [Homo sapiens]; 2.53 mM for glucuronate (AR II) [Homo sapiens]; 2.63 mM for propionaldehyde (AR II) [Homo sapiens]; 6.67 mM for glyceraldehyde (AR II) [Homo sapiens]; 6.67 mM for glyceraldehyde (aldehyde reductase II, at pH 7.0 and 37°C) [Homo sapiens]; 8.61 mM for 3-Pyridinecarboxaldehyde (AR II) [Homo sapiens]; 215 mM for D-glucose (AR I) [Homo sapiens]
Source tissue: placenta [Cavia porcellus, Homo sapiens]
Subunits: dimer (1 * 32500 + 1 * 39000) [Homo sapiens]; monomer (1 * 32500, SDS-PAGE) [Homo sapiens]
Molecular weight: 32500 Da (1 * 32500, SDS-PAGE) [Homo sapiens]; 32500 Da (1 * 32500 + 1 * 39000) [Homo sapiens]; 32700 Da (aldehyde reductase II, gel filtration) [Homo sapiens]; 39000 Da (1 * 32500 + 1 * 39000) [Homo sapiens]; 74000 Da (aldehyde reductase I, gel filtration) [Homo sapiens]
pH optimum: 6 (aldehyde reductaseI) [Homo sapiens]; 7 (aldehyde reductase II) [Homo sapiens]
Purification: aldehyde reductase I and II [Homo sapiens]
Names used: aldo-keto reductase [Homo sapiens]

Kovar, J.; Plocek, J. Purification of aldehyde reductase 1 from pig liver (1986), J. Chromatogr., 351, 371-375.
Organisms: Sus scrofa
Protein: pig
Specific activity: 18.8 µmol/min/mg
Source tissue: liver
Subunits: monomer
Purification: aldehyde reductase I

De Jongh, K.S.; Schofield, P.J.; Edwards, M.R. Kinetic mechanism of sheep liver NADPH-dependent aldehyde reductase (1987), Biochem. J., 242, 143-150.
Organisms: Bos taurus, Ovis aries, Rattus norvegicus
Protein: ox [Bos taurus]; sheep; Suffolk-Hampshire [Ovis aries]; rat [Rattus norvegicus]
Natural substrates and products: D-glucuronate + NADPH <=> L-gulonate + NADP+ [Rattus norvegicus, Bos taurus, Ovis aries]
Substrates and products: 3-pyridinecarboxaldehyde + NADPH <=> 3-pyridinemethanol + NADP+ [Rattus norvegicus, Ovis aries]; 3-pyridinecarboxaldehyde + NADPH -> 3-pyridinemethanol + NADP+ [Bos taurus]; D-glucuronate + NADPH -> L-gulonate + NADP+ [Rattus norvegicus, Bos taurus, Ovis aries]; p-nitrobenzaldehyde + NADPH <=> p-nitrobenzylalcohol + NADP+ [Rattus norvegicus, Bos taurus, Ovis aries]
Inhibitors (-): 2-ethylhexanoate [Ovis aries]; Alrestatin (liver ALR1) [Ovis aries]; D-glucuronate (high concentrations, inhibition in a non-competitive manner) [Ovis aries]; Phenobarbitone [Ovis aries]; pyridine 3-aldehyde [Ovis aries]; sodium valproate [Bos taurus]; sodium valproate (liver ALR1) [Ovis aries]; sorbinil (liver ALR1) [Ovis aries]; sorbinil [Rattus norvegicus]
KM: 0.001 mM for NADPH (p-nitrobenzaldehyde as substrate) [Ovis aries]; 0.0016 mM for NADPH (pyridine 3-aldehyde as substrate) [Ovis aries]; 0.0019 mM for NADPH (D-glucuronate as substrate) [Ovis aries]; 0.044 mM for p-nitrobenzaldehyde [Ovis aries]; 1.2 mM for p-nitrobenzaldehyde [Ovis aries]; 1.5 mM for D-glucuronate [Ovis aries]
Source tissue: brain [Rattus norvegicus, Bos taurus, Ovis aries]; kidney [Rattus norvegicus, Bos taurus, Ovis aries]; liver [Rattus norvegicus, Bos taurus, Ovis aries]
Purification: ALR1 [Ovis aries]
Names used: daunorubicin reductase [Rattus norvegicus, Ovis aries]; L-hexonate dehydrogenase [Bos taurus, Ovis aries]

Bryant, F.O.; Wiegel, J.; Ljungdahl, L.G. Purification and properties of primary and secondary alcohol dehydrogenases from Thermoanaerobacter ethanolicus (1988), Appl. Environ. Microbiol., 2, 460-465.
Organisms: Acinetobacter sp., Clostridium beijerinckii, Escherichia coli, Geobacillus stearothermophilus, Thermoanaerobacter brockii, Thermoanaerobacter thermohydrosulfuricus, Zymomonas mobilis, Saccharomyces cerevisiae, Thermoanaerobacter ethanolicus
Protein: yeast [Saccharomyces cerevisiae]; strain ATCC 31550 [Thermoanaerobacter ethanolicus]
Substrates and products: 1,2-propanediol + NADP+ -> ? + NADPH [Thermoanaerobacter ethanolicus]; 1,3-butanediol + NADP+ -> ? + NADPH [Thermoanaerobacter ethanolicus]; 1,3-propanediol + NADP+ -> ? + NADPH (primary alcohol dehydrogenase) [Thermoanaerobacter ethanolicus]; 1-pentanol + NADP+ <=> n-pentanal + NADPH (primary alcohol dehydrogenase) [Thermoanaerobacter ethanolicus]; 2,3-pentanedione + NADPH + H+ -> ? + NADP+ (secondary alcohol dehydrogenase) [Thermoanaerobacter ethanolicus]; 2-butanol + NADP+ <=> butan-2-one + NADPH [Thermoanaerobacter ethanolicus, Thermoanaerobacter brockii]; 2-heptanol + NADP+ <=> heptan-2-one + NADPH [Thermoanaerobacter ethanolicus]; 2-methyl-1-propanol + NADP+ -> 2-methylpropanal + NADPH [Thermoanaerobacter ethanolicus]; 2-pentanol + NADP+ <=> pentan-2-one + NADPH [Thermoanaerobacter ethanolicus]; 3-hexanol + NADP+ <=> hexan-3-one + NADPH [Thermoanaerobacter ethanolicus]; acetaldehyde + NADPH + H+ -> ethanol + NADP+ [Acinetobacter sp., Thermoanaerobacter ethanolicus]; acetone + NADPH -> 2-propanol + NADP+ [Thermoanaerobacter ethanolicus]; ethanol + NADP+ <=> acetaldehyde + NADPH + H+ [Escherichia coli, Saccharomyces cerevisiae, Geobacillus stearothermophilus, Acinetobacter sp., Zymomonas mobilis, Thermoanaerobacter thermohydrosulfuricus, Clostridium beijerinckii, Thermoanaerobacter ethanolicus, Thermoanaerobacter brockii]; ethylene glycol + NADP+ -> ? + NADPH [Thermoanaerobacter ethanolicus]; n-butanol + NADP+ <=> butyraldehyde + NADPH [Zymomonas mobilis, Thermoanaerobacter ethanolicus]; n-heptanol + NADP+ <=> n-heptanal + NADPH [Saccharomyces cerevisiae]; n-heptanol + NADP+ <=> n-heptanal + NADPH (primary alcohol dehydrogenase) [Thermoanaerobacter ethanolicus]; n-propanol + NADP+ <=> propionaldehyde + NADPH [Thermoanaerobacter ethanolicus]; propan-2-ol + NADP+ <=> propanone + NADPH [Thermoanaerobacter ethanolicus]; propionaldehyde + NADPH <=> propanol + NADP+ [Thermoanaerobacter ethanolicus]
KM: 0.022 mM for NADP+ (secondary alcohol dehydrogenase) [Thermoanaerobacter ethanolicus]; 0.15 mM for NADP+ (primary alcohol dehydrogenase) [Thermoanaerobacter ethanolicus]; 0.35 mM for NADP+ (secondary alcohol dehydrogenase) [Thermoanaerobacter ethanolicus]; 0.36 mM for NADPH (secondary alcohol dehydrogenase) [Thermoanaerobacter ethanolicus]; 0.83 mM for NADP+ (primary alcohol dehydrogenase) [Thermoanaerobacter ethanolicus]; 1.5 mM for NADPH (primary alcohol dehydrogenase) [Thermoanaerobacter ethanolicus]; 16.4 mM for propan-2-ol (secondary alcohol dehydrogenase) [Thermoanaerobacter ethanolicus]; 16.4 mM for ethanol (primary alcohol dehydrogenase) [Thermoanaerobacter ethanolicus]; 44.8 mM for acetaldehyde (secondary alcohol dehydrogenase) [Thermoanaerobacter ethanolicus]; 47.1 mM for n-butanol (primary alcohol dehydrogenase) [Thermoanaerobacter ethanolicus]; 49 mM for ethanol (secondary alcohol dehydrogenase) [Thermoanaerobacter ethanolicus]; 210 mM for acetaldehyde (primary alcohol dehydrogenase) [Thermoanaerobacter ethanolicus]
Subunits: tetramer [Acinetobacter sp., Thermoanaerobacter brockii]; tetramer (4 * 44500, primary alcohol dehydrogenase, SDS-PAGE) [Thermoanaerobacter ethanolicus]; tetramer (4 * 42000, 2° Adh, secondary alcohol dehydrogenase, SDS-PAGE) [Thermoanaerobacter ethanolicus]
Molecular weight: 42000 Da (4 * 42000, 2° Adh, secondary alcohol dehydrogenase, SDS-PAGE) [Thermoanaerobacter ethanolicus]; 44500 Da (4 * 44500, primary alcohol dehydrogenase, SDS-PAGE) [Thermoanaerobacter ethanolicus]; 172000 Da (secondary alcohol dehydrogenase, gel filtration) [Thermoanaerobacter ethanolicus]; 184000 Da (primary alcohol dehydrogenase, gel filtration) [Thermoanaerobacter ethanolicus]
Temperature optimum: 80 °C (secondary alcohol dehydrogenase with 2-propanol as substrate) [Thermoanaerobacter ethanolicus]; 85 °C (primary enzyme, 1-butanol as substrate) [Thermoanaerobacter ethanolicus]
Thermal stability: 70 °C [Acinetobacter sp.]; 70 °C (no loss of activity during incubation for 2 h) [Thermoanaerobacter ethanolicus]; 80 °C (secondary alcohol dehydrogenase with 2-propanol as substrate) [Thermoanaerobacter ethanolicus]; 85 °C (primary enzyme, 1-butanol as substrate) [Thermoanaerobacter ethanolicus]
Purification: 1° Adh and 2°Adh [Thermoanaerobacter ethanolicus]
Application: synthesis [Saccharomyces cerevisiae, Acinetobacter sp., Zymomonas mobilis]; synthesis (potential use for industrial production of ethanol by fermentation, thermophilic fermentations offer the potential to separate ethanol from continous cultures at process temperature and reduced pressure during growth) [Thermoanaerobacter ethanolicus]

Kawasaki, N.; Tanimoto, T.; Tanaka, A. Characterization of aldose reductase and aldehyde reductase from rat testis (1989), Biochim. Biophys. Acta, 996, 30-36.
Organisms: Rattus norvegicus
Protein: rat
Natural substrates and products: D-glucuronate + NADPH <=> L-gulonate + NADP+; D-glyceraldehyde + NADPH + H+ <=> glycerol + NADP+; L-glyceraldehyde + NADPH <=> glycerol + NADP+
Substrates and products: D-glucuronate + NADPH -> L-gulonate + NADP+; D-xylose + NADPH -> ? + NADP+; glycerol + NADP+ -> DL-glyceraldehyde + NADPH + H+; enzyme is virtually inactive for aldo-sugars
Cofactors: NADPH (aldehyde reductase II utilizes only NADPH as cofactor)
Inhibitors (-): Alconil; E79175; epalrestat; NaCl; NH4Cl; sorbinil; Statil; Tolrestat
KM: 0.006 mM for NADPH; 6.42 mM for D-glucuronate; 8.35 mM for DL-glyceraldehyde; 2080 mM for D-xylose
Specific activity: 6.84 µmol/min/mg
Source tissue: testis
Molecular weight: 41000 Da (SDS-PAGE)

Arauzo, S.; Cazzulo, J.J. The NADP-linked aldehyde reductase from Trypanosoma cruzi subcellular localization and some properties (1989), FEMS Microbiol. Lett., 58, 283-286.
Organisms: Crithidia fasciculata, Neurospora crassa, Trypanosoma cruzi
Protein: Tulahuen strain, Tul 0 stock [Trypanosoma cruzi]
Substrates and products: 1-pentanol + NADP+ <=> n-pentanal + NADPH [Trypanosoma cruzi]; acetaldehyde + NADPH + H+ -> ethanol + NADP+ [Trypanosoma cruzi]; anisaldehyde + NADPH + H+ <=> anisyl alcohol + NADP+ [Trypanosoma cruzi]; benzaldehyde + NADPH <=> benzyl alcohol + NADP+ [Trypanosoma cruzi]; benzyl alcohol + NADP+ <=> benzaldehyde + NADPH [Trypanosoma cruzi]; ethanol + NADP+ <=> acetaldehyde + NADPH + H+ [Trypanosoma cruzi]; acetone is no substrate [Trypanosoma cruzi]; n-butanol + NADP+ <=> butyraldehyde + NADPH [Trypanosoma cruzi]; n-propanol + NADP+ <=> propionaldehyde + NADPH [Trypanosoma cruzi]; p-nitrobenzaldehyde + NADPH -> p-nitrobenzylalcohol + NADP+ [Trypanosoma cruzi]; propionaldehyde + NADPH <=> propanol + NADP+ [Trypanosoma cruzi]
Inhibitors (-): iodoacetamide [Trypanosoma cruzi]; p-chloromercuribenzoate [Trypanosoma cruzi]
KM: 0.004 mM for NADPH (n-propanol as substrate) [Trypanosoma cruzi]; 0.005 mM for NADPH (benzaldehyde as substrate) [Trypanosoma cruzi]; 0.014 mM for NADPH (propionaldehyde as substrate) [Trypanosoma cruzi]; 0.021 mM for NADPH (benzyl alcohol as substrate) [Trypanosoma cruzi]; 0.22 mM for propionaldehyde [Trypanosoma cruzi]; 0.58 mM for benzaldehyde [Trypanosoma cruzi]; 0.8 mM for p-nitrobenzaldehyde [Trypanosoma cruzi]; 1.43 mM for benzyl alcohol [Trypanosoma cruzi]; 100 mM for n-Propanol [Trypanosoma cruzi]
Specific activity: 2.25 µmol/min/mg [Trypanosoma cruzi]
Localisation: cytosol [Trypanosoma cruzi]
Source tissue: epimastigote [Trypanosoma cruzi]
pH optimum: 7-8 (propionaldehyde as substrate) [Trypanosoma cruzi]; 9-9.5 (n-propanol as substrate) [Trypanosoma cruzi]
Names used: NADP-linked aryl alcohol dehydrogenase [Crithidia fasciculata]

Yamada, H.; Shimizu, S.; Kataoka, M.; Sakai, H.; Miyoshi, T. A novel NADPH-dependent aldehyde reductase, catalyzing asymmetric reduction of beta-keto acid esters, from Sporobolomyces salmonicolor: purification and characterization (1990), FEMS Microbiol. Lett., 70, 45-48.
Organisms: Sporidiobolus salmonicolor, Sporidiobolus salmonicolor AKU 4429
Substrates and products: 3-pyridinecarboxaldehyde + NADPH => 3-pyridinemethanol + NADP+ [Sporidiobolus salmonicolor]; D-glyceraldehyde + NADPH + H+ => glycerol + NADP+ [Sporidiobolus salmonicolor, Sporidiobolus salmonicolor AKU 4429]; diacetyl + NADPH -> ? + NADP+ [Sporidiobolus salmonicolor]; ethyl 4-bromo-3-oxobutanoate + NADPH -> (R)-4-bromo-3-hydroxybutanoic acid ethyl ester + NADP+ [Sporidiobolus salmonicolor]; ethyl 4-chloro-3-oxobutanoate + NADPH + H+ -> (R)-4-chloro-3-hydroxybutanoic acid ethyl ester + NADP+ [Sporidiobolus salmonicolor]; m-nitrobenzaldehyde + NADPH => m-nitrobenzylalcohol + NADP+ [Sporidiobolus salmonicolor, Sporidiobolus salmonicolor AKU 4429]; methylglyoxal + NADPH -> ? + NADP+ [Sporidiobolus salmonicolor]; D-glucuronate, D-glucose, D-xylose, D-galactose, formaldehyde, acetaldehyde, propionaldehyde, n-butyraldehyde, glycolaldehyde, acetone, acetol, lactaldehyde, dihydroacetone and acetoin are not reduced [Sporidiobolus salmonicolor, Sporidiobolus salmonicolor AKU 4429]; o-nitrobenzaldehyde + NADPH => o-nitrobenzylalcohol + NADP+ [Sporidiobolus salmonicolor, Sporidiobolus salmonicolor AKU 4429]; octyl 4-chloro-3-oxobutanoate + NADPH -> (R)-4-chloro-3-hydroxybutanoic acid ethyl ester + NADP+ [Sporidiobolus salmonicolor]; p-chlorobenzaldehyde + NADPH + H+ => p-chlorobenzyl alcohol + NADP+ [Sporidiobolus salmonicolor]; p-nitrobenzaldehyde + NADPH => p-nitrobenzylalcohol + NADP+ [Sporidiobolus salmonicolor, Sporidiobolus salmonicolor AKU 4429]
Cofactors: NADPH (highly specific for NADPH) [Sporidiobolus salmonicolor]
KM: 0.091 mM for ethyl 4-bromo-3-oxobutanoate [Sporidiobolus salmonicolor]; 0.1 mM for octyl 4-chloro-3-oxobutanoate [Sporidiobolus salmonicolor]; 0.36 mM for ethyl 4-chloro-3-oxobutanoate [Sporidiobolus salmonicolor]; 1.3 mM for o-nitrobenzaldehyde [Sporidiobolus salmonicolor]; 2.4 mM for 3-Pyridinecarboxaldehyde [Sporidiobolus salmonicolor]; 3 mM for methylglyoxal [Sporidiobolus salmonicolor]; 4.4 mM for m-nitrobenzaldehyde [Sporidiobolus salmonicolor]; 6.7 mM for p-chlorobenzaldehyde [Sporidiobolus salmonicolor]; 7.3 mM for diacetyl [Sporidiobolus salmonicolor]
Specific activity: 81.7 µmol/min/mg [Sporidiobolus salmonicolor]
Subunits: monomer (1 * 32000, SDS-PAGE) [Sporidiobolus salmonicolor]
Molecular weight: 32000 Da (gel filtration) [Sporidiobolus salmonicolor]
pH optimum: 7 [Sporidiobolus salmonicolor]
pH range: 6-10 [Sporidiobolus salmonicolor]
Temperature optimum: 60 °C [Sporidiobolus salmonicolor]
pH stability: 6-10 (stable at 55°C for 10 min) [Sporidiobolus salmonicolor]; 7 (stable below 60°C for 10 min) [Sporidiobolus salmonicolor]
Thermal stability: 55 °C (stable at pH 6.0-10.0 for 10 min) [Sporidiobolus salmonicolor]
Application: synthesis (useful for asymmetric production of L-carnitine) [Sporidiobolus salmonicolor]

Ohta, M.; Tanimoto, T.; Tanaka, A. Localization, isolation and properties of three NADPH-dependent aldehyde reducing enzymes from dog kidney (1991), Biochim. Biophys. Acta, 1078, 395-403.
Organisms: Bos taurus, Canis lupus familiaris, Cavia porcellus, Homo sapiens, Mus musculus, Oryctolagus cuniculus, Ovis aries, Rattus norvegicus, Sus scrofa
Protein: bovine [Bos taurus]; guinea pig [Cavia porcellus]; human [Homo sapiens]; mouse [Mus musculus]; rabbit [Oryctolagus cuniculus]; sheep; Suffolk-Hampshire [Ovis aries]; rat [Rattus norvegicus]; pig [Sus scrofa]
Natural substrates and products: D-glucuronate + NADPH <=> L-gulonate + NADP+ [Cavia porcellus, Mus musculus, Homo sapiens, Rattus norvegicus, Sus scrofa, Bos taurus, Oryctolagus cuniculus, Ovis aries, Canis lupus familiaris]; D-glyceraldehyde + NADPH + H+ <=> glycerol + NADP+ [Cavia porcellus, Mus musculus, Homo sapiens, Rattus norvegicus, Sus scrofa, Oryctolagus cuniculus, Ovis aries, Canis lupus familiaris]; L-glyceraldehyde + NADPH <=> glycerol + NADP+ [Cavia porcellus, Mus musculus, Homo sapiens, Rattus norvegicus, Sus scrofa, Oryctolagus cuniculus, Ovis aries, Canis lupus familiaris]
Substrates and products: D-glucuronate + NADPH -> L-gulonate + NADP+ [Cavia porcellus, Mus musculus, Homo sapiens, Rattus norvegicus, Sus scrofa, Bos taurus, Oryctolagus cuniculus, Ovis aries, Canis lupus familiaris]; D-xylose + NADPH -> ? + NADP+ [Rattus norvegicus, Sus scrofa, Bos taurus, Canis lupus familiaris]; DL-glyceraldehyde + NADPH + H+ <=> glycerol + NADP+ [Canis lupus familiaris]; D-hexose is no substrate [Canis lupus familiaris]
Cofactors: NADPH [Homo sapiens, Bos taurus, Canis lupus familiaris]
Inhibitors (-): Alconil [Canis lupus familiaris, Rattus norvegicus]; epalrestat [Canis lupus familiaris, Rattus norvegicus]; M79175 [Canis lupus familiaris]; ponalrestat [Canis lupus familiaris, Homo sapiens]; sodium valproate [Bos taurus, Canis lupus familiaris, Homo sapiens, Ovis aries]; sorbinil [Canis lupus familiaris, Homo sapiens, Ovis aries, Rattus norvegicus]; Tolrestat [Canis lupus familiaris, Homo sapiens, Rattus norvegicus]
KM: 2.5 mM for D-glucuronate (outer medulla enzyme) [Canis lupus familiaris]; 3.22 mM for D-glucuronate (inner medulla enzyme) [Canis lupus familiaris]; 3.34 mM for D-glucuronate (cortex enzyme) [Canis lupus familiaris]; 4.67 mM for DL-glyceraldehyde (inner medulla enzyme) [Canis lupus familiaris]; 4.67 mM for DL-glyceraldehyde (enzyme from inner medulla, at pH 6.2 and 25°C) [Canis lupus familiaris]; 4.68 mM for DL-glyceraldehyde (cortex enzyme) [Canis lupus familiaris]; 4.68 mM for DL-glyceraldehyde (enzyme from brain cortex, at pH 6.2 and 25°C) [Canis lupus familiaris]; 5.92 mM for DL-glyceraldehyde (outer medulla enzyme) [Canis lupus familiaris]; 5.92 mM for DL-glyceraldehyde (enzyme from outer medulla, at pH 6.2 and 25°C) [Canis lupus familiaris]; 845 mM for D-xylose (outer medulla enzyme) [Canis lupus familiaris]; 1152 mM for D-xylose (inner medulla enzyme) [Canis lupus familiaris]; 1497 mM for D-xylose (cortex enzyme) [Canis lupus familiaris]
Specific activity: 1.35 µmol/min/mg [Canis lupus familiaris]
Source tissue: kidney [Cavia porcellus, Mus musculus, Homo sapiens, Sus scrofa, Bos taurus, Oryctolagus cuniculus, Ovis aries]; kidney (renal cortex) [Rattus norvegicus]; kidney (renal cortex, outer medulla and inner medulla) [Canis lupus familiaris]
Molecular weight: 40000 Da (gel filtration) [Canis lupus familiaris]

Burdette, D.; Zeikus, J.G. Purification of acetaldehyde dehydrogenase and alcohol dehydrogenases from Thermoanaerobacter ethanolicus 39E and characterization of the secondary-alcohol dehydrogenase (2 degrees Adh) as a bifunctional alcohol dehydrogenase-acetyl-CoA reductive thioesterase (1994), Biochem. J., 302, 163-170.
Organisms: Acetivibrio thermocellus, Clostridium kluyveri, Escherichia coli, Leuconostoc mesenteroides, Propionibacterium freudenreichii, Thermoanaerobacter brockii, Vibrio harveyi, Zymomonas mobilis, Clostridium acetobutylicum, Clostridium acetobutylicum NRRL B643, Clostridium beijerinckii, Clostridium beijerinckii NRRL B592, Saccharomyces cerevisiae, Thermoanaerobacter ethanolicus, Thermoanaerobacter ethanolicus JW 200, Thermoanaerobacter thermohydrosulfuricus, Thermoanaerobacter ethanolicus 39E
Protein: NRRL B643 [Clostridium acetobutylicum, Clostridium acetobutylicum NRRL B643]; NRRL B592 [Clostridium beijerinckii, Clostridium beijerinckii NRRL B592]; yeast [Saccharomyces cerevisiae]; strain JW200; 39E(A.T.C.C. 33223), formerly Clostridium thermohydrosulfuricum 39E [Thermoanaerobacter ethanolicus]; strain JW200 [Thermoanaerobacter ethanolicus JW 200]; new name Thermoanaerobacter ethanolicus strain 39 E [Thermoanaerobacter thermohydrosulfuricus]
Substrates and products: 2-butanol + NADP+ <=> butan-2-one + NADPH [Thermoanaerobacter brockii]; 2-butanol + NADP+ <=> butan-2-one + NADPH (2° Adh) [Thermoanaerobacter ethanolicus]; acetaldehyde + NADH + H+ <=> ethanol + NAD+ [Thermoanaerobacter ethanolicus, Thermoanaerobacter ethanolicus 39E, Thermoanaerobacter ethanolicus JW 200]; acetaldehyde + NADPH + H+ -> ethanol + NADP+ [Thermoanaerobacter ethanolicus, Thermoanaerobacter ethanolicus 39E, Thermoanaerobacter ethanolicus JW 200]; acetyl-CoA + NADPH -> acetaldehyde + CoA + NADP+ [Thermoanaerobacter ethanolicus]; ethanol + NAD+ <=> acetaldehyde + NADH + H+ [Thermoanaerobacter ethanolicus]; ethanol + NADP+ <=> acetaldehyde + NADPH + H+ [Escherichia coli, Saccharomyces cerevisiae, Vibrio harveyi, Leuconostoc mesenteroides, Zymomonas mobilis, Thermoanaerobacter thermohydrosulfuricus, Clostridium kluyveri, Propionibacterium freudenreichii, Clostridium beijerinckii, Clostridium acetobutylicum, Thermoanaerobacter ethanolicus, Acetivibrio thermocellus, Thermoanaerobacter brockii, Clostridium acetobutylicum NRRL B643, Clostridium beijerinckii NRRL B592]; formaldehyde + NADPH -> methanol + NADP+ [Thermoanaerobacter ethanolicus, Thermoanaerobacter ethanolicus 39E, Thermoanaerobacter ethanolicus JW 200]; 1° Adh specific for 1°alcohols and aldehydes, no detectable activity towards ketones, 2°alcohols or acetyl-CoA [Thermoanaerobacter ethanolicus, Thermoanaerobacter ethanolicus 39E, Thermoanaerobacter ethanolicus JW 200]; n-butanol + NADP+ <=> butyraldehyde + NADPH [Zymomonas mobilis, Thermoanaerobacter ethanolicus]; n-butyraldehyde + NADPH <=> n-butanol + NADP+ [Thermoanaerobacter ethanolicus, Thermoanaerobacter ethanolicus 39E, Thermoanaerobacter ethanolicus JW 200]; n-propanol + NADP+ <=> propionaldehyde + NADPH [Thermoanaerobacter ethanolicus]; propan-2-ol + NADP+ <=> propanone + NADPH (2° Adh) [Thermoanaerobacter ethanolicus]
KM: 0.02 mM for NADP+ (1° Adh, ethanol as substrate) [Thermoanaerobacter ethanolicus]; 0.025 mM for NADH (1° Adh, acetaldehyde as substrate) [Thermoanaerobacter ethanolicus]; 0.033 mM for NADPH (2° Adh, propanone as substrate) [Thermoanaerobacter ethanolicus]; 0.049 mM for NADP+ (2° Adh, butan-2-ol as substrate) [Thermoanaerobacter ethanolicus]; 0.055 mM for NADPH (2° Adh, acetaldehyde as substrate) [Thermoanaerobacter ethanolicus]; 0.07 mM for NADP+ (2° Adh, ethanol as substrate) [Thermoanaerobacter ethanolicus]; 0.094 mM for NADPH (1°Adh, acetaldehyde as substrate) [Thermoanaerobacter ethanolicus]; 0.096 mM for NAD+ (1° Adh, ethanol as substrate) [Thermoanaerobacter ethanolicus]; 0.16 mM for propanone (2° Adh) [Thermoanaerobacter ethanolicus]; 0.24 mM for Butanone (2° Adh) [Thermoanaerobacter ethanolicus]; 0.25 mM for acetaldehyde (1° Adh) [Thermoanaerobacter ethanolicus]; 0.44 mM for Butanal (1° Adh) [Thermoanaerobacter ethanolicus]; 0.5 mM for acetylCoA (2° Adh) [Thermoanaerobacter ethanolicus]; 0.51 mM for butan-2-ol (2° Adh) [Thermoanaerobacter ethanolicus]; 0.56 mM for propan-2-ol (2° Adh) [Thermoanaerobacter ethanolicus]; 1.6 mM for formaldehyde (1° Adh) [Thermoanaerobacter ethanolicus]; 2.1 mM for acetaldehyde (2° Adh) [Thermoanaerobacter ethanolicus]; 2.9 mM for Butanal (2° Adh) [Thermoanaerobacter ethanolicus]; 10 mM for butan-1-ol (2° Adh) [Thermoanaerobacter ethanolicus]; 19 mM for n-Propanol (2° Adh) [Thermoanaerobacter ethanolicus]; 23 mM for n-Propanol (1° Adh) [Thermoanaerobacter ethanolicus]; 25 mM for ethanol (1° Adh) [Thermoanaerobacter ethanolicus]; 34 mM for n-butanol (1° Adh) [Thermoanaerobacter ethanolicus]; 66 mM for ethanol (2° Adh) [Thermoanaerobacter ethanolicus]
Specific activity: 69 µmol/min/mg (2° Adh) [Thermoanaerobacter ethanolicus]; 140 µmol/min/mg (1° Adh) [Thermoanaerobacter ethanolicus]
Subunits: tetramer [Propionibacterium freudenreichii, Thermoanaerobacter brockii]; tetramer (4 * 40000, 2° Adh, secondary-alcohol dehydrogenase, SDS-PAGE) [Thermoanaerobacter ethanolicus]; tetramer (4 * 42000, 2° Adh, secondary alcohol dehydrogenase, SDS-PAGE) [Thermoanaerobacter ethanolicus]
Molecular weight: 40000 Da (4 * 40000, 2° Adh, secondary-alcohol dehydrogenase, SDS-PAGE) [Thermoanaerobacter ethanolicus]; 42000 Da (4 * 42000, 2° Adh, secondary alcohol dehydrogenase, SDS-PAGE) [Thermoanaerobacter ethanolicus]; 96000 Da [Escherichia coli, Clostridium acetobutylicum]; 160000 Da (2° Adh, gel filtration) [Thermoanaerobacter ethanolicus]; 170000 Da (1° Adh, primary-alcohol dehydrogenase, gel filtration) [Thermoanaerobacter ethanolicus]
pH optimum: 6.5-9 (NAD(P)+ reduction) [Thermoanaerobacter ethanolicus]; 7 (aldehyde-reduction) [Thermoanaerobacter ethanolicus]; 9 (alcohol-oxidation) [Thermoanaerobacter ethanolicus]
Cloning: 1° Adh cloned and characterized [Escherichia coli, Clostridium acetobutylicum]
Purification: 1° Adh and 2°Adh [Thermoanaerobacter ethanolicus]
Application: synthesis (potential use for industrial production of ethanol by fermentation, thermophilic fermentations offer the potential to separate ethanol from continous cultures at process temperature and reduced pressure during growth) [Thermoanaerobacter ethanolicus]; synthesis (industrial ethanol production) [Saccharomyces cerevisiae, Zymomonas mobilis, Thermoanaerobacter ethanolicus]
Names used: 2° Adh [Thermoanaerobacter ethanolicus]